NAD salvage (plants)

Organisms with evidence: Arabidopsis thaliana
Source: PlantCyc 17.0

Reaction steps:
1. H+ + nicotinate + D-ribulose 1-phosphate => β-D-ribosylnicotinate + phosphate (EC 2.4.2; RXN-8442)
   no enzyme is linked to this step in the database
   follows step 9, 11
2. β-D-ribosylnicotinate + ATP => H+ + β-nicotinate D-ribonucleotide + ADP (EC 2.7.1.173; RXN-8443)
   no enzyme is linked to this step in the database
3. β-nicotinate D-ribonucleotide + ATP + H+ => nicotinate adenine dinucleotide + pyrophosphate (EC 2.7.7.18; NICONUCADENYLYLTRAN-RXN)
   enzyme: nicotinate mononucleotide adenylyltransferase [Chlamydomonas reinhardtii], encoded by Cre14.g626950
   enzyme: nicotinate mononucleotide adenylyltransferase [Nicotiana tabacum], gene not recorded. Note: The enzyme activity of nicotinate mononucleotide adenylyltransferase (NaMN-AT) has been detected in roots and induced callus cultures of Nicotiana tabacum. NaMN-AT activity was slightly, but gradually enhanced after conditions for increased nicotinate production were applied. The enzyme activity was found throughout the plant being at its highest in roots.
   enzyme: nicotinate-nucleotide adenylyltransferase [Arabidopsis thaliana], encoded by AT5G55810
   follows step 10
4. ATP + nicotinate adenine dinucleotide + L-glutamine + H2O => H+ + L-glutamate + AMP + pyrophosphate + NAD+ (EC 6.3.5.1; NAD-SYNTH-GLN-RXN)
   enzyme: NAD synthetase (glutamine dependent) [Nicotiana tabacum], gene not recorded. Note: The enzyme activity of NAD synthetase (NAD-S) has been detected in roots and induced callus cultures of Nicotiana tabacum. NAD-S activity was not affected after conditions for increased nicotinate production were applied. The enzyme activity was found throughout the plant.
   enzyme: NAD+ synthase (glutamine-hydrolysing) [Chlamydomonas reinhardtii], encoded by Cre10.g435250
5. β-nicotinamide D-ribonucleotide + H2O => 1-(β-D ribofuranosyl)nicotinamide + phosphate (EC 3.1.3.5; RXN-5841)
   no enzyme is linked to this step in the database
   follows step 6
6. NAD+ + H2O => AMP + β-nicotinamide D-ribonucleotide + 2 H+ (EC 3.6.1.22; NADPYROPHOSPHAT-RXN)
   enzyme: NAD++ diphosphatase [Arabidopsis thaliana], encoded by AT5G45940
   follows step 4
7. β-nicotinamide D-ribonucleotide + H2O => D-ribofuranose 5-phosphate + nicotinamide + H+ (EC 3.2.2.14, 3.2.2.6; NMNNUCLEOSID-RXN)
   no enzyme is linked to this step in the database
8. 1-(β-D ribofuranosyl)nicotinamide + H2O => D-ribofuranose + nicotinamide + H+ (EC 3.2.2.3; RXN-8441)
   no enzyme is linked to this step in the database
   follows step 5
9. nicotinamide + H2O => ammonium + nicotinate (EC 3.5.1.19; NICOTINAMID-RXN)
   enzyme: nicotinamidase [Arabidopsis thaliana], encoded by AtNIC1 (AT2G22570); evidence: PMID 17335512. Note: The cDNA encoding nicotinamidase has been identified and characterized from Arabidopsis thaliana. The molecular function of converting nicotinamide to nicotinic acid under release of ammonia has been confirmed by recombinant expression of the protein in E. coli. In addition, the involvement of the enzyme in the pyridine nucleotide salvage pathway was demonstrated in a nicotinamidase deficient mutant (nic1-1) which was unable to convert nicotinamide and had lower levels of NAD and NADP under normal growth conditions. The mutant was oversensitive towards abscisic acid (ABA) indicating a connection between NAD biosynthesis and pyridine nucleotide salvage pathway through the corresponding signaling pathway.
   enzyme: nicotinamide amidase [Arabidopsis thaliana], encoded by AT1G08980; evidence: PMID 16738862, 17555521, 15749753, 12430025, 12620340. Note: Indole-3-acetic acid (IAA) is a major form of the phytohormone auxin that is found throughout the plant kingdom. This enzyme can catalyze the formation of IAA from indole-3-acetamide (IAM), a metabolite shown to exist in Arabidopsis thaliana grown under sterile conditions, demonstrating that this compound is not coming from bacterial contamination. Unlike similar proteins found in other organisms which act as homodimers, AMI1 appears to exist as a monomer [PMID 12620340, 17555521]. Ser137 is required for AMI1 enzymatic activity. Purified recombinant AMI1 has its highest activity with indole-3-acetamide followed by L-asparagine, 1-naphthalene-acetamide, and nicotinamide.
   enzyme: nicotinamidase [Arabidopsis thaliana], encoded by AT5G23220
   follows step 7
10. nicotinate + 5-phospho-α-D-ribose 1-pyrophosphate + ATP + H2O => β-nicotinate D-ribonucleotide + pyrophosphate + ADP + phosphate (EC 6.3.4.21; NICOTINATEPRIBOSYLTRANS-RXN)
   no enzyme is linked to this step in the database
   follows step 11
11. β-nicotinate D-ribonucleotide + H2O => D-ribofuranose 5-phosphate + nicotinate + H+ (EC 3.2.2; RXN-8444)
   enzyme: NaMN nucleosidase [Nicotiana tabacum], gene not recorded. Note: The enzyme activity of NaMN nucleosidase (synonym NaMN glycohydrolase - NaMN-Ghase) has been detected in roots and induced callus cultures of Nicotiana tabacum. The partially purified NaMN-Ghase from tobacco catalyzed the formation of nicotinate through hydrolysis of nicotinate mononucleotide (NaMN) with a considerable lower affinity than its counterpart in the pathway NMN nucleosidase (synonym NMN glycohydrolase). Although proposed that there may be only one nucleosidase present in the pathway accepting both substrates with different affinity experimental evidence rather points to the existence of two, independent enzymes. The observed high Km for the NaMN nucleosidase was discussed as a measure to prevent the complete depletion of the NaMN pool.
   follows step 2

Genes (7): Cre14.g626950, AT5G55810, Cre10.g435250, AT5G45940, AtNIC1, AT1G08980, AT5G23220

Identifier: PWY-5381
Pathway class: NAD Biosynthesis
Linked pathways: β-nicotinate D-ribonucleotide -> NAD de novo biosynthesis I
References: PMID 16714307, 4306794, 11198422, 13790768, 15837705, 16658750, 6295388

Summary:
General background: The pyridine nucleotide NAD and NADP are ubiquitous coenzymes that may have impact on virtually every metabolic pathway in the cell [PMID 16714307]. The biosynthesis of NAD in plants is realized via two major routes the de novo synthesis of NAD (see NAD biosynthesis I (from aspartate)) and the pyridine nucleotide cycle (this pathway). The name of the latter was coined to summarize the various routes of degradation and salvage of pyridine compounds [PMID 4306794]. In dependence on the plant species investigated the pyridine nucleotide cycle may involve a varying number of steps emphasizing the flexibility of this pathway in response to organism-specific and/or environmental conditions [PMID 15837705]. The pyridine nucleotide cycling pathway ensures the homeostatic replenishment of NAD when the coenzyme has been involved in NAD consuming reactions. The pathway is fairly similar to the bacterial variant (NAD salvage pathway I) with the exception that some enzymes, e.g. NMN amidohydrolase, NAD synthase (NH3-dependent) have not been identified in plants, and that plants are capable of by-passing enzymes under certain conditions, hence conferring a broader adaptability [PMID 16714307]. About the pathway: The anaplerotic enzyme of the pyridine nucleotide cycle is quinolinic acid phosphoribosyltransferase (QPRtase) (NAD biosynthesis I (from aspartate)) forming nicotinate mononucleotide (NaMN) which may be considered as the start compound of this cycle [PMID 11198422]. From there two different routes can be taken to produce nicotinate, an important intermediate that gives rise to several secondary metabolites, e.g. trigonelline. The enzyme catalyzing the direct conversion to nicotinate, i.e. NaMN nucleosidase (synonym NaMN glycohydrolase - NaMN-Ghase) has been partially purified from tobacco. The other route comprises several enzymatic steps that include the formation of the main intermediates nicotinate adenine dinucleotide (NaAD), NAD, nicotinamide mononucleotide (NMN) and nicotinamide. The enzyme that catalyzes the final step of the formation of nicotinate from nicotinamide, i.e. nicotinamidase has been identified in several plants [PMID 13790768] [PMID 15837705] indicating the main stream of this pathway. The reverse reaction catalyzed by nicotinamide phosphoribosyltransferase (NPRT) has not been detected in plants [PMID 15837705]. The final step closing the cycle by converting nicotinate to nicotinate mononucleotide (NaMN) is catalyzed by nicotinic acid phosphoribosyltransferase (Na-PRtase) [PMID 16658750]. This enzyme expressed a high affinity towards nicotinate but did not accept nicotinamide as its counterpart enzyme in animals. The pathway displays two additional routes that can be taken to form either nicotinamide from NMN or nicotinate mononucleotide (NaMN) from nicotinate. Both form the nucleotide riboside intermediates that are catabolized by 5'-nucleotidase and NMN nucleosidase (via NMN riboside) and nucleoside phosphorylase and nicotinate ribose kinase (via nicotinate riboside), respectively. Some of those activities and the nucleoside ribosides have been found in plants [PMID 16714307] [PMID 15837705] [PMID 6295388] but the enzymes remain to be further characterized.
